Fatty acid biosynthesis in Neurospora crassa (strain ATCC 24698 / 74-OR23-1A / CBS 708.71 / DSM 1257 / FGSC 987)

Class: Lipid metabolism

Member: Very-long-chain 3-oxoacyl-CoA reductase, gene NCU11297, UniProt Q7RYE5, EC 1.1.1.330
  a very-long-chain (3R)-3-hydroxyacyl-CoA + NADP(+) = a very-long-chain 3-oxoacyl-CoA + NADPH + H(+) [RHEA:48680]
  Location: Endoplasmic reticulum membrane; Single-pass membrane protein
  Evidence for the pathway: by similarity
Member: Acyl carrier protein, mitochondrial, gene nuo-12, UniProt P11943
  Location: Mitochondrion
  Function: Carrier of the growing fatty acid chain in fatty acid biosynthesis (By similarity). May be involved in the synthesis of very-long-chain fatty acids. Accessory and non-catalytic subunit of the mitochondrial membrane respiratory chain NADH dehydrogenase (Complex I), which functions in the transfer of electrons from NADH to the respiratory chain (By similarity).
